Spermidine biosynthesis in Salmonella heidelberg (strain SL476)

Class: Amine and polyamine biosynthesis

Sub-pathway: spermidine from putrescine
Step 1 of 1: Polyamine aminopropyltransferase, gene speE (SeHA_C0190), UniProt B4TJD2, EC 2.5.1.16
  S-adenosyl 3-(methylsulfanyl)propylamine + putrescine = S-methyl-5'-thioadenosine + spermidine + H(+) [RHEA:12721]
  Location: Cytoplasm
  Function: Catalyzes the irreversible transfer of a propylamine group from the amino donor S-adenosylmethioninamine (decarboxy-AdoMet) to putrescine (1,4-diaminobutane) to yield spermidine.
  Evidence for the pathway: by sequence model
